Pathway figure: Simplified schematic of the biosynthetic pathway for nitric oxide in vivo
Paper: Arginine, arginine analogs and nitric oxide production in chronic kidney disease. Chris Baylis. Nat Clin Pract Nephrol. ;2(4):209-220. PMC2756810, F2
Text mining of the figure suggests these Homo sapiens genes: NOS1, NBL1, NOS3, NOS2

Caption: Simplified schematic of the biosynthetic pathway for nitric oxide in vivo. Reproduced with permission from reference 113 © (2005) Elsevier. ADMA, asymmetric dimethylarginine; NO, nitric oxide; NOS, nitric oxide synthase.
